Possible Homo sapiens genes, matched automatically to the figure's text: MSMO1, DHCR7, MAP6, ERG, SC5D, KCNH7, KCNH6, DHCR24

Caption: A Schematic of the yeast mevalonate (MVA) pathway for cholesterol (Cho) biosynthesis. Endogenous synthesis of 2,3-epoxysqualene proceeds via the MVA pathway, followed by cyclization through ERG7 to form lanosterol. In the endoplasmic reticulum, lanosterol is sequentially converted by ERG2/3/7/11/24/25/26/27 into cholesta-5,7,24-trien-3β-ol and ergosterol. Exogenous 24-dehydrocholesterol reductase (DHCR24) and 7-dehydrocholesterol reductase (DHCR7) then convert cholesta-5,7,24-trien-3β-ol toward Cho. ERG5 and ERG6 are knocked out to block flux toward ergosterol. B Cho titers (pink bars) and optical density at 600 nm (OD600) (gray bars) in strain D7-1 expressing Bos taurus (BtDHCR7), Pangasianodon hypophthalmus (PhDHCR7), Sus scrofa (SsDHCR7), or Danio rerio (DrDHCR7) DHCR7. C 7-dehydrocholesterol (Dhc) titers (pink bars) and OD600 (gray bars) in D7-1 expressing BtDHCR7, PhDHCR7, SsDHCR7, or DrDHCR7. Data are presented as mean ± s.d. from three biologically independent replicates. Source data are provided as a Source Data file
Paper: Electron transfer engineering of artificially designed cell factory for complete biosynthesis of steroids. Qihang Chen, et al. Nat Commun. 2025;16(NA). PMC12012142, F1
Pathway figure: Construction of a cholesterol biosynthetic pathway in Saccharomyces cerevisiae
